COQ9 (Homo sapiens): relations recorded in Comparative Toxicogenomics Database

COQ9 is affected by (-)-epigallocatechin 3-gallate [PMID 22079256]; 4,4'-sulfonyldiphenol [PMID 34186270]; Bisphenol B [PMID 34186270]; N(alpha)-methyl-L-tryptophan [PMID 31054353]; Vitamin E [PMID 19244175]; acrylamide [PMID 32763439]; aflatoxin B1 [PMID 27153756]; bisphenol F [PMID 34186270]; carbonyl cyanide p-trifluoromethoxyphenylhydrazone [PMID 21308897]; cobalt dichloride [PMID 19376846]; cyclosporin A [PMID 20106945, 25562108, 27989131]; cylindrospermopsin [PMID 24921660]; disodium selenite [PMID 18175754]; doxorubicin [PMID 29385562, 29803840]; folic acid [PMID 21867686, 25629700]; hydrogen peroxide [PMID 21308897]; irinotecan [PMID 20185912]; ivermectin [PMID 32959892]; leflunomide [PMID 28988120]; potassium chromate [PMID 22079256]; urethane [PMID 28818685]; valproic acid [PMID 29501571].